seocalcitol
Homo sapiens, Comparative Toxicogenomics Database, MeSH C078903

Seocalcitol results in increased expression of mRNA:
- ABLIM1, ACADM, AKAP13, AKR1C1, AKR1C3, ALOX5, AREG, ARHGEF16, BCL6, BMP1, BMP2, BMP6, BNIP3, CA2, CALB1, CALML3, CASP1, CD14, CD46, CD86, CNGB1, COL13A1, COL7A1, CST6, CYP24A1, CYP3A7, DSG3, DST, DUSP5, ETV4, FBP1, FKBP1B, FSTL1, G0S2, G6PD, GEM, GNAI2, GPX3, GRK5, H19, HIVEP2, HSD17B2, HSPG2, HTRA1, IL33R, INPP4B, ITGA7, KLF9, KLK6, LGALS9, LPGAT1, LTBP2, LYST, MALL, MLF1, MMP1, MMP3, MN1, MYCL, NET1, NFE2L2, NR2F1, NRIP1, P4HA1, PDE2A, PIK3R1, PSG7, PTGS2, PTK7, PTPN1, PTPN14, RGS2, RNF103, SEC14L1, SELENOP, SEMA3B, SEMA3F, SERPINB1, SNRK, SPP1, TCEAL1, TFAP2A, TRIM23, TUBB3, TXNIP, TXNRD1, UBE2H (PMID 12040012)
- CAMP (PMID 15985530)
- CDKN1B (PMID 12907249)

Seocalcitol results in decreased expression of mRNA:
- ADORA2B, ALDH1A3, CCL5, CCN1, CCNA1, CCNA2, CCNB1, CCNF, CDC6, CDH2, CGB7, CKS2, CRABP2, CTSH, CXCL10, CXCL8, DDX39A, EDN1, EFEMP1, EMP2, EMP3, EPCAM, ERCC5, FGFBP1, FOXM1, GABPB1, GAL, GCNT1, H2AX, IER3, IFIT1, IFITM1, IFITM2, IL7R, INHBA, JUND, KCNJ15, KRT8, LSP1, MDK, MEST, MMP13, MT2A, NEFL, NNMT, NUP153, OASL, PHB1, PPIF, PTHLH, RUNX1, S100A8, S100A9, SCG5, SERPINB3, SLC29A1, SNRPC, TAGLN, TEAD4, TM4SF1, TNC, VEGFC (PMID 12040012)

Seocalcitol results in decreased expression of protein:
- CCNE1, CDKN1A (PMID 12907249)
- BAX (PMID 16340750)
- BCL2 (PMID 9528999)
- BIRC5 (PMID 18567002)
- PTHLH (PMID 16243370)

Seocalcitol results in increased expression of protein:
- CLU, CTSB (PMID 9528999)
- CDKN1A (PMID 16340750)
- SPDEF (PMID 18567002)

Seocalcitol results in decreased activity of protein:
- CDK2 (PMID 12907249)

Seocalcitol results in decreased expression of:
- PTH (PMID 9662243)

Seocalcitol results in decreased phosphorylation of protein:
- RB1 (PMID 12907249)

Seocalcitol results in increased activity of protein:
- VDR (PMID 16280049)

Interactions in context:
- seocalcitol inhibits the reaction [Alitretinoin results in increased expression of BAX protein] (PMID 16340750)
- seocalcitol inhibits the reaction [Alitretinoin results in increased expression of BCL2L11 protein] (PMID 16340750)
- [Alitretinoin co-treated with seocalcitol] results in increased expression of CA2 protein (PMID 16340750)
- seocalcitol promotes the reaction [CDKN1B protein binds to CDK2 protein] (PMID 12907249)
- seocalcitol results in decreased expression of and results in decreased phosphorylation of CDK2 protein (PMID 12907249)
- seocalcitol inhibits the reaction [Alitretinoin results in increased expression of CDKN1B protein] (PMID 16340750)
- seocalcitol results in increased expression of and results in decreased degradation of CDKN1B protein (PMID 12907249)
- seocalcitol inhibits the reaction [Calcitriol binds to VDR protein] (PMID 7530193)

Effects on cell and tissue processes:
- seocalcitol results in increased apoptotic DNA fragmentation (PMID 9528999)
- seocalcitol inhibits the reaction [Alitretinoin results in increased apoptotic process], in Pancreas, Cell Line, Tumor (PMID 10901377)
- seocalcitol results in increased apoptotic process, in Breast, Cell Line, Tumor (PMID 9528999)
- seocalcitol results in increased apoptotic process (PMID 9528999)
- seocalcitol results in decreased cell cycle, in Pancreas, Cell Line, Tumor (PMID 10901377)
- seocalcitol results in decreased cell population proliferation, in Breast, Cell Line, Tumor (PMID 1472092)
- seocalcitol results in decreased cell population proliferation (PMID 9528999)
- seocalcitol results in decreased cell population proliferation, in Prostate, Cell Line, Tumor (PMID 7530193)
- seocalcitol results in decreased cell population proliferation, in Pancreas, Cell Line, Tumor (PMID 10901377)
- [Calcitriol results in decreased cellular response to xenobiotic stimulus] inhibits the reaction [seocalcitol results in decreased positive regulation of cell population proliferation], in Prostate, Cell Line, Tumor (PMID 20206692)
- [Calcitriol results in decreased cellular response to xenobiotic stimulus] which results in decreased susceptibility to seocalcitol, in Prostate, Cell Line, Tumor (PMID 20206692)
- seocalcitol analog results in increased positive regulation of cell population proliferation, in Parathyroid Glands, Cells, Cultured (PMID 17302875)
- seocalcitol results in decreased positive regulation of cell population proliferation, in Prostate, Cell Line, Tumor (PMID 20206692)
- seocalcitol results in increased positive regulation of cell population proliferation, in Parathyroid Glands, Cells, Cultured (PMID 17302875)
